PvdL (pvdL, PA2424)

Organism: Pseudomonas aeruginosa PAO1
General function: response to stimulus, metabolic process, pyoverdine biosynthetic process, pyoverdine biosynthetic process, pyoverdine biosynthetic process, pyoverdine biosynthetic process, pyoverdine biosynthetic process
Specific function: phosphopantetheine binding, catalytic activity, catalytic activity, catalytic activity

Gene Ontology
Function: phosphopantetheine binding; catalytic activity; catalytic activity; catalytic activity
Process: response to stimulus; metabolic process; pyoverdine biosynthetic process; pyoverdine biosynthetic process; pyoverdine biosynthetic process; pyoverdine biosynthetic process; pyoverdine biosynthetic process